P1b-P1b:O2b+*-*+O2b:O1c+O1c+O2b-O1c+O1c+O2b
KEGG reaction class RC02950 (atom-type changes at the reaction centre, the different atoms and the matched atoms)

Substrate-product pairs:
Phosphatidylcholine / Phosphatidylserine
Phosphatidylethanolamine / Phosphatidylserine
Plasmenylcholine / O-1-Alk-1-enyl-2-acyl-sn-glycero-3-phosphoethanolamine

Reactions:
Phosphatidylethanolamine + L-Serine <=> Phosphatidylserine + Ethanolamine (R07376)
Phosphatidylcholine + L-Serine <=> Phosphatidylserine + Choline (R07377)
O-1-Alk-1-enyl-2-acyl-sn-glycero-3-phosphoethanolamine + Choline <=> Plasmenylcholine + Ethanolamine (R07386)

Pathways:
Glycerophospholipid metabolism (rn00564)
Ether lipid metabolism (rn00565)
Metabolic pathways (rn01100)
Biosynthesis of secondary metabolites (rn01110)

Orthologs:
phosphatidylserine synthase 1 [EC:2.7.8.-] (K08729)
phosphatidylserine synthase 2 [EC:2.7.8.29] (K08730)
